Equation: psilocin + ATP = psilocybin + ADP + H(+)
Participants:
- psilocin [psilocinium]: CHEBI:193059; formula C12H17N2O, charge 1; SMILES C[NH+](C)CCc1c[nH]c2cccc(O)c12
- ATP [ATP(4−)]: CHEBI:30616; formula C10H12N5O13P3, charge -4; SMILES Nc1ncnc2c1ncn2[C@@H]1O[C@H](COP(=O)([O-])OP(=O)([O-])OP(=O)([O-])[O-])[C@@H](O)[C@H]1O
- psilocybin [psilocybin(1−)]: CHEBI:139072; formula C12H16N2O4P, charge -1; SMILES C[NH+](C)CCc1c[nH]c2cccc(OP(=O)([O-])[O-])c12
- ADP [ADP(3−)]: CHEBI:456216; formula C10H12N5O10P2, charge -3; SMILES Nc1ncnc2c1ncn2[C@@H]1O[C@H](COP(=O)([O-])OP(=O)([O-])[O-])[C@@H](O)[C@H]1O
- H(+) [hydron]: CHEBI:15378; formula H, charge 1; SMILES [H+]
Reaction SMILES (left to right): C[NH+](C)CCC1=CN/C2=C/C=C/C(O)=C\12.NC1=NC=NC2=C1N=CN2[C@@H]1O[C@H](COP(=O)([O-])OP(=O)([O-])OP(=O)([O-])[O-])[C@@H](O)[C@H]1O>>C[NH+](C)CCC1=CNC2=C1/C(OP(=O)([O-])[O-])=C\C=C/2.NC1=NC=NC2=C1N=CN2[C@@H]1O[C@H](COP(=O)([O-])OP(=O)([O-])[O-])[C@@H](O)[C@H]1O.[H+]
Status: approved, chemically balanced.

Enzymes curated in Swiss-Prot (2 proteins, 2 organisms):
- Psilocybe cubensis (Psychedelic mushroom) (Stropharia cubensis): psiK (P0DPA8; physiological direction left-to-right; experimental; PMID:28763571, PMID:35583969, PMID:39449146)
- Psilocybe cyanescens: psiK (A0A286LEZ6; physiological direction left-to-right; experimental; PMID:35583969)

Literature: PMID:28763571, PMID:35583969, PMID:32101345

Enzyme classification: EC 2.7.1.222, 4-hydroxytryptamine kinase
Cross-references: MetaCyc RXN-19125; KEGG R12142
Rhea entry RHEA:73911.
